Escherichia coli serotype O:71/Salmonella enterica serotype O:28ac O antigen biosynthesis

Organisms with evidence: Bacillus subtilis subsp. subtilis str. 168, Escherichia coli str. K-12 substr. MG1655, Staphylococcus aureus, Bacillus spizizenii str. W23, Escherichia coli, Escherichia coli O157:H7, Escherichia coli O104
Source: MetaCyc
The source copy stores no step order; order and directions below are inferred from shared metabolites.

Identifier: PWY-8241
Synonyms: Salmonella enterica group M O antigen biosynthesis
Pathway class: O-Antigen Biosynthesis
Expected taxonomic range: Gammaproteobacteria

Reaction steps:
1. UDP-N-acetyl-α-D-glucosamine + di-trans,octa-cis-undecaprenyl phosphate => N-acetyl-α-D-glucosaminyldiphospho-ditrans,octacis-undecaprenol + UMP (EC 2.7.8.33; GLCNACPTRANS-RXN)
   enzyme: UDP-N-acetylglucosamine—undecaprenyl-phosphate N-acetylglucosaminephosphotransferase [Bacillus subtilis], encoded by tagO (BSU35530); inhibited by a tunicamycin; located in plasma membrane (sensu Gram-positive Bacteria)
   enzyme: UDP-N-acetylglucosamine—undecaprenyl-phosphate N-acetylglucosaminephosphotransferase [Escherichia coli], encoded by rfe (b3784); cofactors: Mg2+; activated by CHAPS; inhibited by a tunicamycin; located in inner membrane (sensu Gram-negative Bacteria), cell wall (sensu Gram-negative Bacteria)
   enzyme: UDP-N-acetylglucosamine—undecaprenyl-phosphate N-acetylglucosaminephosphotransferase [Staphylococcus aureus], encoded by tarO (X5EH87); inhibited by a tunicamycin
   enzyme: undecaprenyl-phosphate N-acetylglucosaminyl 1-phosphate transferase [Bacillus subtilis], encoded by tarO (Q3V4K4); inhibited by a tunicamycin
   enzyme: UDP-N-acetylglucosamine—undecaprenyl-phosphate N-acetylglucosaminephosphotransferase, gene not recorded
   enzyme: UDP-N-acetylglucosamine-undecaprenyl-phosphate N-acetylglucosaminephosphotransferase [Escherichia coli], encoded by wecA
2. N-acetyl-α-D-glucosaminyldiphospho-ditrans,octacis-undecaprenol => N-acetyl-α-D-galactosaminyldiphospho-ditrans,octacis-undecaprenol (EC 5.1.3.26; RXN-14572)
   enzyme: N-acetyl-α-D-glucosaminyl-diphospho-ditrans,octacis-undecaprenol 4-epimerase [Escherichia coli], encoded by gnu (Q4KXC7), gnu (Z3206)
3. UDP-α-D-galactose + N-acetyl-α-D-galactosaminyldiphospho-ditrans,octacis-undecaprenol => β-D-galactosyl-(1→3)-N-acetyl-α-D-galactosaminyl-diphospho-ditrans,octacis-undecaprenol + UDP + H+ (EC 2.4.1.M15; RXN-15659)
   enzyme: undecaprenyldiphospho-N-acetylgalactosamine 3-β-galactosyltransferase [Escherichia coli O104], encoded by wbwC (Q93NP5); cofactors: Mn2+
4. dTDP-β-L-rhamnose + β-D-galactosyl-(1→3)-N-acetyl-α-D-galactosaminyl-diphospho-ditrans,octacis-undecaprenol => dTDP + alpha-L-Rha-(1->4)-beta-D-Gal-(1->3)-alpha-D-GalNAc-PP-Und + H+ (EC 2.4.1.-; RXN-21944)
   enzyme: dTDP-Rha:beta-D-Gal-(1,3)-alpha-D-GalNAc-PP-Und alpha-(1,4)-rhamnosyltranferase, gene not recorded
5. dTDP-3-acetamido-3,6-dideoxy-α-D-glucopyranose + alpha-L-Rha-(1->4)-beta-D-Gal-(1->3)-alpha-D-GalNAc-PP-Und => dTDP + alpha-D-Qui3NAc-(1->3)-alpha-L-Rha-(1->4)-beta-D-Gal-(1->3)-alpha-D-GalNAc-PP-Und + H+ (EC 2.4.1.-; RXN-21945)
   enzyme: dTDP-Qui3NAc:alpha-L-Rha-(1,4)-beta-D-Gal-(1,3)-alpha-D-GalNAc-PP-Und alpha-(1,3)-Qui3NAc-transferase, gene not recorded
6. alpha-D-Qui3NAc-(1->3)-alpha-L-Rha-(1->4)-beta-D-Gal-(1->3)-alpha-D-GalNAc-PP-Und + H+ [out] => alpha-D-Qui3NAc-(1->3)-alpha-L-Rha-(1->4)-beta-D-Gal-(1->3)-alpha-D-GalNAc-PP-Und [out] + H+ (RXN-22208)
   enzyme: Salmonella enterica O:28ac antigen repeat unit flippase, gene not recorded
7. 2 alpha-D-Qui3NAc-(1->3)-alpha-L-Rha-(1->4)-beta-D-Gal-(1->3)-alpha-D-GalNAc-PP-Und => Escherichia coli serotype O:71/Salmonella enterica serotype O:28ac pre-O antigen + di-trans,octa-cis-undecaprenyl diphosphate + H+ (EC 2.4.99.-; RXN-22209)
   enzyme: Salmonella enterica O:28ac antigen polymerase, gene not recorded
   follows step 5

Genes (6): tagO, rfe, tarO, wecA, gnu, wbwC
